Automatic matches of the figure's words to Homo sapiens gene names (unchecked): PRKAA1, PRKAA2, PRKAB1, PRKAG1, PRKAG3, ELP1, SIRT3, PRKAB2, PRKAG2

Caption: Schematic illustration showing the mechanisms for the protective effects of DR-Ab. DR-Ab protects against Ang II-induced cell injury by stabilization of membrane NKA and stimulation of its activity. This helps to maintain the normal intracellular ion homeostasis, thus reserves the cell size. DR-Ab inhibits NADPH oxidase activity by downregulation of p22phox and p47phox expression. Meanwhile, DR-Ab inhibits mitochondrial ROS generation and preserves mitochondrial function through stimulation of the AMPK/Sirt-3/PPARγ signaling pathway.
Paper: Stimulation of Na+/K+-ATPase with an Antibody against Its 4th Extracellular Region Attenuates Angiotensin II-Induced H9c2 Cardiomyocyte Hypertrophy via an AMPK/SIRT3/PPARγ Signaling Pathway. Siping Xiong, et al. Oxid Med Cell Longev. 2019;2019:4616034. PMC6766118, Figure 7
Pathway figure: Schematic illustration showing the mechanisms for the protective effects of DR-Ab
